Organism: Arthrobacter sp. FB24
Source: RegPrecise 3
Regulator type: Transcription factor
Regulation mode: repressor
Size: 4 genes in 2 operons
Method: comparative genomics reconstruction; positions are relative to the first gene's start codon

Regulated operons:
- Arth_3252-Arth_3253-rpmJ2. Site: AAATGAGAATGATTCTCATAT at -2 (score 5.2). Genes: Arth_3252: hypothetical protein; Arth_3253: hypothetical protein; rpmJ2 (Arth_3254): 50S ribosomal protein L36.
- SCO0472. Site: TAATGAGAATGACTATCATTT at -26 (score 5.2). Genes: SCO0472 (Arth_4108): WD40/YVTN repeat-like-containing domain.

Regulon: Zur regulon
Biological process: Zinc homeostasis
Effector: Zinc ion, (Zn2+)
Regulator family: FUR
Regulator locus tag: Arth_2638
Regulog: Zur - Actinobacteria
